RHEX (Homo sapiens): relations recorded in Comparative Toxicogenomics Database
Gene-to-gene relations here were derived automatically, often by joining two papers through a shared chemical. They need not mean that one gene acts on the other.

RHEX has its state changed by CXCL8 [PMID 25435355, 28238931]; HSPA1A [PMID 25435355, 31730894].
RHEX is affected by 17beta-estradiol [PMID 23019147]; O-methyleugenol [PMID 32234424]; benzo[a]pyrene [PMID 25435355, 27901495, 32234424]; leflunomide [PMID 28988120]; nickel atom [PMID 25583101]; urethane [PMID 28818685]; zoledronic acid [PMID 24714768].